Reaction: (13S)-hydroperoxy-(9Z,11E)-octadecadienoate (MNXM1104179) [side 1] = (13S)-hydroperoxy-(9Z,11E)-octadecadienoate (MNXM1104179) [side 2]
Mass and charge balanced. Transport between compartments.
Compounds:
- (13S)-hydroperoxy-(9Z,11E)-octadecadienoate (MNXM1104179; chebi:57466), C18H31O4, charge -1, SMILES CCCCC[C@@H](/C=C/C=C\CCCCCCCC(=O)[O-])OO

The same reaction in each source database:
- BiGG: 13(S)-HPODE(1-) [extracellular] = 13(S)-HPODE(1-) [cytosol]
- BiGG: 13(S)-HPODE(1-) [model boundary] = 13(S)-HPODE(1-) [extracellular]
- ModelSEED: 13(S)-HPODE [outside] = 13(S)-HPODE [inside]
- VMH: 13-L-Hydroperoxylinoleic acid [cytosol] => 13-L-Hydroperoxylinoleic acid [extracellular]

Names: Transport of 13(S)-HPODE, Diffusion; Exchange of 13(S)-HPODE; TRANS-RXNAVI-26408.ce.brachyexp.13-HYDROPEROXYOCTADECA-911-DIENOATE_13-HYDROPEROXYOCTADECA-911-DIENOATE

Source identifiers: BiGG C04717td, BiGG EX_C04717_e, ModelSEED rxn29348, VMH C04717td
MetaNetX MNXR178690
